# MEF2A
Organism: Homo sapiens
Identifier: Q02078
Protein name: Myocyte-specific enhancer factor 2A

Regulation collected from pathway and interaction resources:
MAPK14 (Mitogen-activated protein kinase 14) activates MEF2A [BEL-Large-Corpus, BioGRID, Cui2007, ELM, HINT, HPRD, HPRD-phos, NCI-PID, NetworKIN, PhosphoNetworks, PhosphoPoint, PhosphoSite, Reactome, SIGNOR, SPIKE, Wang, dbPTM, iPTMnet, phosphoELM; PMID 10330143, 9858528, 11786537, 10849446, 12586839, 12691662, 17570479, 15340086, 16484498, 15212693, 16189514, 17785444, 18669648]
PPP3CB (Serine/threonine-protein phosphatase 2B catalytic subunit beta isoform) activates MEF2A [ACSN, Wang; PMID 11796223, 14627704, 14741051, 15036616, 16648474, 17593948, 17662023, 18235236, 19136967, 19608982, 2550447]
MAPK7 (Mitogen-activated protein kinase 7) activates MEF2A [Cui2007, HPRD, HPRD-phos, PhosphoNetworks, PhosphoPoint, PhosphoSite, Reactome, SIGNOR, SPIKE, SignaLink3, Sparser, Wang, dbPTM, iPTMnet, phosphoELM; PMID 10849446, 9858528, 9753748, 27713878, 16189514, 18988627, 23331499, 10330143, 12586839, 17785444]
CDK5 (Cyclin-dependent kinase 5) inhibits (majority of sources) or activates MEF2A [HPRD, HPRD-phos, PhosphoNetworks, PhosphoPoint, PhosphoSite, REACH, SIGNOR, Sparser, Wang, dbPTM, iPTMnet, phosphoELM; PMID 12691662, 12586839, 22622902, 16371476, 16484498]
HDAC4 (Histone deacetylase 4) inhibits MEF2A [BioGRID, HINT, HPRD, HuRI, MPPI, SIGNOR, SPIKE; PMID 19389706, 10487761, 10748098, 11792813, 10737771]
NLK (Serine/threonine-protein kinase NLK) acts on MEF2A [dbPTM; PMID 10330143, 10849446, 12586839, 17785444, 9858528]
HDAC5 (Histone deacetylase 5) inhibits MEF2A [BioGRID, Cui2007, HINT, HPRD, SIGNOR, Wang; PMID 12626519, 10748098, 10737771, 11062529]
EP300 (Histone acetyltransferase p300) activates MEF2A [HINT, HPRD, SIGNOR; PMID 12371907, 21278418, 11796223]
HDAC9 (Histone deacetylase 9) activates MEF2A [Cui2007, HINT, HPRD, MPPI, Wang; PMID 10487761, 10748098, 10825153]
SMAD4 (SMAD family member 4) activates MEF2A [HPRD, SPIKE, SignaLink3; PMID 11160896, 16189514, 23331499]
MAPK12 (Mitogen-activated protein kinase 12) activates MEF2A [PhosphoSite, Reactome, Wang; PMID 10849446, 9858528]
MEF2D (Myocyte-specific enhancer factor 2D) activates MEF2A [HPRD, Wang; PMID 8798771, 9858528]
SMAD2 (SMAD family member 2) activates MEF2A [HPRD, NetPath, SIGNOR, SPIKE, SignaLink3, Wang; PMID 11160896, 23331499]
CARM1 (Histone-arginine methyltransferase CARM1) activates MEF2A [SIGNOR; PMID 29163212]
CASP3 (Caspase-3) acts on MEF2A [HPRD, HPRD-phos; PMID 11904443]
CCND1+CDK4 complex inhibits MEF2A [SIGNOR; PMID 21902831]
CDK4 (Cyclin-dependent kinase 4) inhibits MEF2A [SIGNOR; PMID 21902831]
CSNK2A1 (Casein kinase II subunit alpha) acts on MEF2A [PhosphoSite, iPTMnet, phosphoELM; PMID 12586839]
MAPK1 (Mitogen-activated protein kinase 1) acts on MEF2A [dbPTM; PMID 9858528]
MAPK10 (Mitogen-activated protein kinase 10) activates MEF2A [NetworKIN, PhosphoNetworks, Wang; PMID 17570479]
MAPK11 (Mitogen-activated protein kinase 11) activates MEF2A [NCI-PID, Reactome, Wang; PMID 9858528]
NFATC2 (Nuclear factor of activated T-cells, cytoplasmic 2) activates MEF2A [SIGNOR; PMID 11796223]
NFIX+PRKCQ complex activates MEF2A [SIGNOR; PMID 20178747]
PHB2 (Prohibitin-2) inhibits MEF2A [HPRD, SIGNOR; PMID 15173318]
SLC2A4RG (SLC2A4 regulator) activates MEF2A [SPIKE; PMID 17317207]
Signalling regulators without a cited paper, each activates MEF2A: AKT1, BMP2, MAPK13, PPP3CA, PPP3CC [Wang]; MAPK9 [PhosphoNetworks, Wang]; NFATC1, PTK2B [Cui2007, Wang]
Signalling regulators without a cited paper, each inhibits MEF2A: ESRRA [Wang]
MEF2A (Myocyte-specific enhancer factor 2A) induces transcription of MEF2A [ENCODE-proximal, ExTRI, HOCOMOCO, JASPAR, TRRUST, DoRothEA confidence C; PMID 10933397, 11114197, 12061776, 12574153, 14550531, 16419034, 17646162, 18073218, 18198354, 18222924, 19106103, 22496345, 22578382]
HDAC4 (Histone deacetylase 4) represses transcription of MEF2A [TRRUST; PMID 10748098, 17179159]
HDAC5 (Histone deacetylase 5) represses transcription of MEF2A [TRRUST; PMID 10748098, 15194749]
HDAC9 (Histone deacetylase 9) represses transcription of MEF2A [TRRUST; PMID 12242305, 15194749]
AR (Androgen receptor) regulates transcription of MEF2A [HTRIdb; PMID 20610535]
FOXP3 (Forkhead box protein P3) regulates transcription of MEF2A [HTRIdb; PMID 20554955]
HDAC7 (Histone deacetylase 7) represses transcription of MEF2A [TRRUST; PMID 11585834]
KLF2 (Krueppel-like factor 2) induces transcription of MEF2A [ExTRI, KEGG; PMID 19696221]
MYCN (N-myc proto-oncogene protein) induces transcription of MEF2A [HTRI, HTRIdb, DoRothEA confidence D; PMID 16093321]
STAT6 (Signal transducer and activator of transcription 6) regulates transcription of MEF2A [PAZAR; PMID 21828071]
hsa-miR-1-3p targets the mRNA of MEF2A [miR2Disease, miRTarBase; PMID 19188439]
hsa-miR-615-3p targets the mRNA of MEF2A [miRTarBase; PMID 35552173]
Phosphorylation at Ser98 by MAPK14 [HPRD, PhosphoNetworks, PhosphoSite, phosphoELM]
Phosphorylation at Thr108 by MAPK14 [HPRD, PhosphoNetworks, PhosphoSite, phosphoELM]
Cleavage at Asp176 by CASP3 [HPRD; PMID 11904443]
Phosphorylation at Ser192 by MAPK14 [PhosphoNetworks, PhosphoSite]
Phosphorylation at Ser223 by MAPK14 [PhosphoNetworks, PhosphoSite]
Phosphorylation at Ser255 by MAPK14 [PhosphoNetworks, dbPTM; PMID 12586839, 18669648]
Phosphorylation at Ser289 by CSNK2A1 [KEA, PhosphoSite, phosphoELM; PMID 12586839]
Phosphorylation at Thr304 by MAPK7 [HPRD, PhosphoNetworks, PhosphoSite, phosphoELM; PMID 10849446, 9858528]; MAPK14 [HPRD, PhosphoNetworks, PhosphoSite, phosphoELM; PMID 10849446, 9858528]
Phosphorylation at Thr311 by MAPK7 [HPRD, PhosphoNetworks, PhosphoSite, phosphoELM; PMID 10849446, 9858528]; MAPK14 [HPRD, PhosphoNetworks, PhosphoSite, phosphoELM; PMID 10849446, 9858528]
Phosphorylation at Thr312 by MAPK7 [HPRD, KEA, PhosphoSite, SIGNOR, Sparser, dbPTM, phosphoELM; PMID 10849446, 9858528, 27713878, 10330143, 12586839, 17785444]; MAPK14 [HPRD, KEA, NCI-PID, PhosphoSite, Reactome, SIGNOR, dbPTM, phosphoELM; PMID 10849446, 9858528, 10330143, 12586839, 17785444]; NLK [dbPTM; PMID 10330143, 10849446, 12586839, 17785444, 9858528]; MAPK12 [KEA, Reactome; PMID 10849446, 9858528]
Phosphorylation at Thr319 by MAPK7 [KEA, PhosphoSite, SIGNOR, Sparser, dbPTM, phosphoELM; PMID 10849446, 9858528, 27713878, 10330143, 12586839]; MAPK14 [BEL-Large-Corpus, KEA, NCI-PID, PhosphoSite, Reactome, SIGNOR, dbPTM, phosphoELM; PMID 10849446, 9858528, 10330143, 12586839]; MAPK12 [KEA, Reactome; PMID 10849446, 9858528]
Phosphorylation at Ser347 by MAPK7 [HPRD, PhosphoNetworks, PhosphoSite, phosphoELM; PMID 10849446]
Phosphorylation at Ser355 by MAPK7 [KEA, PhosphoSite, SIGNOR, Sparser, dbPTM, phosphoELM; PMID 10849446, 27713878]; MAPK12 [KEA; PMID 10849446]
Phosphorylation at Ser400 by CDK5 [HPRD, PhosphoNetworks, PhosphoSite, phosphoELM; PMID 12691662]; MAPK14 [HPRD, PhosphoNetworks, PhosphoSite, phosphoELM]
Phosphorylation at Ser408 by CDK5 [KEA, PhosphoSite, REACH, SIGNOR, Sparser, dbPTM, phosphoELM; PMID 12586839, 12691662, 22622902, 16371476, 16484498]; MAPK14 [BEL-Large-Corpus, KEA, PhosphoSite, SIGNOR, phosphoELM; PMID 12586839, 12691662, 15212693]
Phosphorylation at Ser445 by MAPK14 [HPRD, PhosphoNetworks, phosphoELM; PMID 9858528]
Phosphorylation at Ser453 by MAPK14 [BEL-Large-Corpus, KEA, SIGNOR, phosphoELM; PMID 17570479, 9858528, 12586839]; MAPK1 [dbPTM; PMID 9858528]
Phosphorylation at Ser471 by MAPK14 [PhosphoNetworks, PhosphoSite]
Phosphorylation at Ser479 by MAPK14 [PhosphoSite]
Phosphorylation at Ser486 by MAPK14 [PhosphoSite]
Phosphorylation at Ser494 by MAPK14 [PhosphoSite]
Binding partners, no direction known: ASCL1 [BioGRID, HINT, HPRD, Lit-BM-17; PMID 8900141, 8662987]; CDA [KEGG]; HDAC7 [HINT, Lit-BM-17; PMID 16956611, 16980305, 20590529, 22308472]; MEF2A [HINT, HPRD; PMID 10715212, 10835359, 20132824, 21278418, 22396528, 8575763]; SUMO1 [DIP, HINT, HPRD, SPIKE; PMID 19684601, 17036045, 16484498]; THRA [HPRD, SPIKE; PMID 12371907, 16189514]; UBE2I [DIP, Lit-BM-17; PMID 19684601]

Intercellular roles and location: intracellular, transmembrane
NetPath pathways: Transforming growth factor beta (TGF-beta) receptor
SignaLink pathways: Receptor tyrosine kinase